One subsystem of Escherichia_coli_MG1655_HMOs (BioModels MODEL2405300001), a genome-scale metabolic model of Escherichia coli: 987 reactions and 596 genes (part 5 of 8).
The model assigns no subsystems; reactions are grouped by the KEGG pathway of their KEGG reaction, so a group may be only a fragment of its pathway.

490. Guanosine transport in via proton symport (periplasm)
   Guanosine [periplasm] + H+ [periplasm] -> Guanosine [cytosol] + H+ [cytosol]
   Genes: NP_416601.1 or NP_417439.4

491. Guanosine transport out via proton antiport (periplasm)
   Guanosine [cytosol] + H+ [periplasm] -> Guanosine [periplasm] + H+ [cytosol]
   Genes: NP_418118.2

492. Glutathione transport
   ATP [cytosol] + Reduced glutathione [extracellular space] + H2O [cytosol] -> ADP [cytosol] + Reduced glutathione [cytosol] + H+ [cytosol] + Phosphate [cytosol]
   Genes: NP_415281.1

493. Glutathione export via ABC system (cytoplasm to periplasm)
   ATP [cytosol] + Reduced glutathione [cytosol] + H2O [cytosol] -> ADP [cytosol] + Reduced glutathione [periplasm] + H+ [cytosol] + Phosphate [cytosol]
   Genes: NP_414983.1 or NP_415407.1 or (NP_415406.1 and NP_415407.1)

494. Reduced glutathione via ABC system (periplasm)
   ATP [cytosol] + Reduced glutathione [periplasm] + H2O [cytosol] -> ADP [cytosol] + Reduced glutathione [cytosol] + H+ [cytosol] + Phosphate [cytosol]
   Genes: (NP_415281.1 and NP_415352.1) or (NP_415350.2 and NP_415351.1 and NP_415352.1 and NP_415353.1) or (NP_415351.1 and NP_415352.1 and NP_415353.1 and NP_415806.1)

495. Glutathione transport via diffusion (extracellular to periplasm)
   Reduced glutathione [extracellular space] <-> Reduced glutathione [periplasm]
   Genes: NP_414776.1 or NP_415449.1 or NP_415895.1 or NP_416719.1 or YP_009518782.1

496. GTP transport via diffusion (extracellular to periplasm)
   GTP [extracellular space] <-> GTP [periplasm]
   Genes: NP_414776.1 or NP_415449.1 or NP_415895.1 or NP_416719.1 or YP_009518782.1

497. Guanine transport
   Guanine [extracellular space] <-> Guanine [cytosol]
   Genes: NP_415006.1

498. Guanine transport via diffusion (periplasm)
   Guanine [periplasm] <-> Guanine [cytosol]
   Genes: NP_418488.1 or YP_026186.1

499. Guanine transport via diffusion (extracellular to periplasm)
   Guanine [extracellular space] <-> Guanine [periplasm]
   Genes: NP_414945.1 or NP_417096.1 or YP_026228.1

500. Guanine transport in via proton symport (periplasm)
   Guanine [periplasm] + H+ [periplasm] -> Guanine [cytosol] + H+ [cytosol]
   Genes: NP_418111.1

501. Hydrogen peroxide transport via diffusion (external)
   Hydrogen peroxide [extracellular space] <-> Hydrogen peroxide [periplasm]
   Genes: NP_414776.1 or NP_415449.1 or NP_415895.1 or NP_416719.1 or YP_009518782.1 (can also be spontaneous)

502. H2O transport via diffusion
   H2O [extracellular space] <-> H2O [cytosol]
   Genes: none (spontaneous)

503. H2O transport via diffusion (extracellular to periplasm)
   H2O [extracellular space] <-> H2O [periplasm]
   Genes: NP_414776.1 or NP_415269.1 or NP_415449.1 or NP_415477.1 or NP_415835.1 or NP_415895.1 or NP_416719.1 or NP_417096.1 or NP_418311.1 or YP_009518782.1 or YP_026228.1 (can also be spontaneous)

504. H2O transport via diffusion (periplasm)
   H2O [periplasm] <-> H2O [cytosol]
   Genes: NP_415396.1 (can also be spontaneous)

505. H2s transport (diffusion)
   Hydrogen sulfide [cytosol] <-> Hydrogen sulfide [extracellular space]
   Genes: none (spontaneous)

506. H2s transport (periplasm)
   Hydrogen sulfide [cytosol] -> Hydrogen sulfide [periplasm]
   Genes: none (spontaneous)

507. Hydrogen transport via diffusion (extracellular to periplasm)
   Hydrogen [extracellular space] <-> Hydrogen [periplasm]
   Genes: NP_414776.1 or NP_415449.1 or NP_415895.1 or NP_416719.1 or NP_417096.1 or YP_009518782.1 or YP_026228.1

508. Hydrogen transport diffusion (periplasm)
   Hydrogen [periplasm] <-> Hydrogen [cytosol]
   Genes: none (spontaneous)

509. Hydrogenase (ubiquinone-8: 2 protons) (periplasm)
   Hydrogen [cytosol] + 2 H+ [cytosol] + Ubiquinone-8 [cytosol] -> 2 H+ [periplasm] + Ubiquinol-8 [cytosol]
   Genes: (NP_415491.1 and NP_415492.1) or (NP_417468.1 and NP_417471.1) or (NP_415491.1 and NP_415492.1 and NP_415493.1) or (NP_417199.1 and NP_417201.1 and NP_417202.1) or (NP_417468.1 and NP_417469.1 and NP_417470.1 and NP_417471.1) or (NP_416982.1 and NP_417199.1 and NP_417200.1 and NP_417202.1 and NP_417203.1 and NP_417204.1) or (NP_417199.1 and NP_417200.1 and NP_417201.1 and NP_417202.1 and NP_417203.1 and NP_417204.1)

510. 3-hydroxycinnamic acid transport via diffusion (extracellular to periplasm)
   3-hydroxycinnamic acid [extracellular space] <-> 3-hydroxycinnamic acid [periplasm]
   Genes: NP_414776.1 or NP_415449.1 or NP_415895.1 or NP_416719.1 or YP_009518782.1

511. 3-hydroxycinnamic acid transport via proton symport, reversible (periplasm)
   3-hydroxycinnamic acid [periplasm] + H+ [periplasm] -> 3-hydroxycinnamic acid [cytosol] + H+ [cytosol]
   Genes: NP_414887.2

512. Bicarbonate transport via diffusion (extracellular to periplasm)
   Bicarbonate [extracellular space] <-> Bicarbonate [periplasm]

513. Bicarbonate transport via ABC system (periplasm)
   ATP [cytosol] + H2O [cytosol] + Bicarbonate [periplasm] -> ADP [cytosol] + H+ [cytosol] + Bicarbonate [cytosol] + Phosphate [cytosol]
   Genes: NP_415023.1

514. Hexadecanoate transport via facilitated irreversible diffusion (extracellular to periplasm)
   Hexadecanoate (n-C16:0) [extracellular space] -> Hexadecanoate (n-C16:0) [periplasm]
   Genes: NP_416846.2

515. Fatty-acid-CoA ligase (hexadecanoate transport via vectoral Co-A coupling)
   ATP [cytosol] + CoA [cytosol] + H+ [periplasm] + Hexadecanoate (n-C16:0) [periplasm] -> AMP [cytosol] + H+ [cytosol] + Palmitoyl-CoA (n-C16:0CoA) [cytosol] + Diphosphate [cytosol]
   Genes: NP_416216.5 or NP_416319.1

516. Hexadecanoate transport via proton symport
   H+ [periplasm] + Hexadecanoate (n-C16:0) [periplasm] -> H+ [cytosol] + Hexadecanoate (n-C16:0) [cytosol]
   Genes: NP_416846.2

517. Hexadecenoate transport via facilitated irreversible diffusion (extracellular to periplasm)
   Hexadecenoate (n-C16:1) [extracellular space] -> Hexadecenoate (n-C16:1) [periplasm]
   Genes: NP_416846.2

518. Fatty-acid-CoA ligase (hexadecenoate transport via vectoral Co-A coupling)
   ATP [cytosol] + CoA [cytosol] + H+ [periplasm] + Hexadecenoate (n-C16:1) [periplasm] -> AMP [cytosol] + H+ [cytosol] + Hexadecenoyl-CoA (n-C16:1CoA) [cytosol] + Diphosphate [cytosol]
   Genes: NP_416216.5 or NP_416319.1

519. Mercury (Hg+2) transport via diffusion (extracellular to periplasm)
   Mercury charged 2 [extracellular space] <-> Mercury charged 2 [periplasm]
   Genes: NP_414776.1 or NP_415449.1 or NP_415895.1 or NP_416719.1 or YP_009518782.1

520. Mercury  Hg2  transport via diffusion  periplasm to cytoplasm
   Mercury charged 2 [periplasm] -> Mercury charged 2 [cytosol]

521. Mercury (Hg+2) ABC transporter (periplasm)
   ATP [cytosol] + H2O [cytosol] + Mercury charged 2 [cytosol] -> ADP [cytosol] + H+ [cytosol] + Mercury charged 2 [periplasm] + Phosphate [cytosol]
   Genes: NP_417926.1

522. Mercury (Hg+2) transport out via proton antiport (periplasm)
   H+ [periplasm] + Mercury charged 2 [cytosol] -> H+ [cytosol] + Mercury charged 2 [periplasm]
   Genes: NP_418350.1

523. Mercury transport
   Mercury charged 2 [extracellular space] <-> Mercury charged 2 [cytosol]

524. L-histidine transport via diffusion (extracellular to periplasm)
   L-Histidine [extracellular space] <-> L-Histidine [periplasm]
   Genes: NP_414776.1 or NP_415449.1 or NP_415895.1 or NP_416719.1 or YP_009518782.1

525. L-histidine transport via ABC system (periplasm), EC 3.6.3.21
   ATP [cytosol] + H2O [cytosol] + L-Histidine [periplasm] -> ADP [cytosol] + H+ [cytosol] + L-Histidine [cytosol] + Phosphate [cytosol]
   Genes: (NP_416809.1 and NP_416810.1 and NP_416812.1) or (NP_417736.2 and NP_417737.1 and YP_026209.1) or (NP_416809.1 and NP_416810.1 and NP_416811.1 and NP_416812.1)

526. L-histidine reversible transport via proton symport (periplasm)
   H+ [periplasm] + L-Histidine [periplasm] -> H+ [cytosol] + L-Histidine [cytosol]
   Genes: NP_414654.1 or NP_417930.2

527. Hydroxymethl pyrimidine phosphate ABC transport
   4-Amino-5-hydroxymethyl-2-methylpyrimidine [extracellular space] + ATP [cytosol] + H2O [cytosol] -> 4-Amino-5-hydroxymethyl-2-methylpyrimidine [cytosol] + ADP [cytosol] + H+ [cytosol] + Phosphate [cytosol]
   Genes: NP_415281.1

528. L-homoserineserine efflux via proton symport
   H+ [periplasm] + L-Homoserine [cytosol] -> H+ [cytosol] + L-Homoserine [periplasm]
   Genes: NP_415334.1 or YP_026265.1

529. L-homoserine transport via diffusion (extracellular to periplasm)
   L-Homoserine [extracellular space] <-> L-Homoserine [periplasm]
   Genes: NP_414776.1 or NP_415449.1 or NP_415895.1 or NP_416719.1 or YP_009518782.1

530. 4-hydroxyphenylacetate transport via diffusion (extracellular to periplasm)
   4-Hydroxyphenylacetate [extracellular space] <-> 4-Hydroxyphenylacetate [periplasm]
   Genes: NP_414776.1 or NP_415449.1 or NP_415895.1 or NP_416719.1

531. 4 hydroxyphenylacetate transport in via proton symport periplasm
   4-Hydroxyphenylacetate [periplasm] + H+ [periplasm] -> 4-Hydroxyphenylacetate [cytosol] + H+ [cytosol]

532. 3-(3-hydroxyphenyl)propionate transport via diffusion (extracellular to periplasm)
   3-(3-hydroxy-phenyl)propionate [extracellular space] <-> 3-(3-hydroxy-phenyl)propionate [periplasm]
   Genes: NP_414776.1 or NP_415449.1 or NP_415895.1 or NP_416719.1 or YP_009518782.1

533. 3-(3-hydroxyphenyl)propionate transport via proton symport, reversible (periplasm)
   3-(3-hydroxy-phenyl)propionate [periplasm] + H+ [periplasm] -> 3-(3-hydroxy-phenyl)propionate [cytosol] + H+ [cytosol]
   Genes: NP_414887.2

534. Hydroquinone transport inout via proton symport
   H+ [extracellular space] + Hydroquinone [extracellular space] <-> H+ [cytosol] + Hydroquinone [cytosol]

535. Hexanoate transport via diffusion (extracellular to periplasm)
   Hexanoate (n-C6:0) [extracellular space] <-> Hexanoate (n-C6:0) [periplasm]
   Genes: NP_414776.1 or NP_415449.1 or NP_415895.1 or NP_416719.1 or YP_009518782.1

536. Fatty-acid-CoA ligase (hexanoate transport via vectoral Co-A coupling)
   ATP [cytosol] + CoA [cytosol] + H+ [periplasm] + Hexanoate (n-C6:0) [periplasm] -> AMP [cytosol] + H+ [cytosol] + Hexanoyl-CoA (n-C6:0CoA) [cytosol] + Diphosphate [cytosol]
   Genes: NP_416216.5 or NP_416319.1

537. Hexanoate transport via proton symport, reversible (periplasm)
   H+ [periplasm] + Hexanoate (n-C6:0) [periplasm] -> H+ [cytosol] + Hexanoate (n-C6:0) [cytosol]
   Genes: NP_416727.1

538. Hypoxanthine transport via diffusion (extracellular to periplasm)
   Hypoxanthine [extracellular space] <-> Hypoxanthine [periplasm]
   Genes: NP_414776.1 or NP_415449.1 or NP_415895.1 or NP_416719.1 or NP_417096.1 or YP_009518782.1 or YP_026228.1

539. Hypoxanthine transport (periplasm)
   Hypoxanthine [periplasm] <-> Hypoxanthine [cytosol]
   Genes: NP_418488.1 or YP_026186.1

540. Proton transport via diffusion (extracellular to periplasm)
   H+ [extracellular space] <-> H+ [periplasm]
   Genes: NP_414776.1 or NP_415449.1 or NP_415895.1 or NP_416719.1 or NP_417096.1 or YP_009518782.1 or YP_026228.1

541. Citrate transport via diffusion extracellular to periplasm
   Isocitrate [extracellular space] <-> Isocitrate [periplasm]
   Genes: NP_414776.1 or NP_415895.1 or NP_416719.1 or YP_009518782.1

542. Isocitrate transport periplasm
   Isocitrate [periplasm] -> Isocitrate [cytosol]

543. L-idonate transport via diffusion (extracellular to periplasm)
   L-Idonate [extracellular space] <-> L-Idonate [periplasm]
   Genes: NP_414776.1 or NP_415449.1 or NP_415895.1 or NP_416719.1 or YP_009518782.1

544. L-idonate transport via proton symport, reversible (periplasm), EC 3.6.3
   H+ [periplasm] + L-Idonate [periplasm] -> H+ [cytosol] + L-Idonate [cytosol]
   Genes: NP_418686.1

545. L-isoleucine transport via diffusion (extracellular to periplasm)
   L-Isoleucine [extracellular space] <-> L-Isoleucine [periplasm]
   Genes: NP_414776.1 or NP_415449.1 or NP_415895.1 or NP_416719.1 or NP_417096.1 or YP_009518782.1 or YP_026228.1

546. L-isoleucine transport via ABC system (periplasm)
   ATP [cytosol] + H2O [cytosol] + L-Isoleucine [periplasm] -> ADP [cytosol] + H+ [cytosol] + L-Isoleucine [cytosol] + Phosphate [cytosol]
   Genes: (NP_417736.2 and NP_417737.1 and YP_026209.1) or (NP_417911.4 and NP_417912.1 and NP_417913.1 and YP_026223.1) or (NP_417911.4 and NP_417912.1 and NP_417913.1 and NP_417914.1 and YP_026223.1)

547. L-isoleucine transport out via proton antiport (periplasm)
   H+ [periplasm] + L-Isoleucine [cytosol] -> H+ [cytosol] + L-Isoleucine [periplasm]
   Genes: NP_418565.1

548. L-isoleucine reversible transport via proton symport (periplasm)
   H+ [periplasm] + L-Isoleucine [periplasm] -> H+ [cytosol] + L-Isoleucine [cytosol]
   Genes: NP_414935.1

549. IMP transport via diffusion (extracellular to periplasm)
   IMP [extracellular space] <-> IMP [periplasm]
   Genes: NP_414776.1 or NP_415449.1 or NP_415895.1 or NP_416719.1 or YP_009518782.1

550. Inositol transport in via ABC transport
   ATP [cytosol] + H2O [cytosol] + Myo-Inositol [extracellular space] -> ADP [cytosol] + H+ [cytosol] + Myo-Inositol [cytosol] + Phosphate [cytosol]
   Genes: NP_415023.1

551. Inositol transport in via proton symport
   H+ [extracellular space] + Myo-Inositol [extracellular space] -> H+ [cytosol] + Myo-Inositol [cytosol]
   Genes: NP_414587.1

552. Inositol transport via diffusion (extracellular to periplasm)
   Myo-Inositol [extracellular space] <-> Myo-Inositol [periplasm]
   Genes: NP_414776.1 or NP_415449.1 or NP_415895.1 or NP_416719.1 or YP_009518782.1

553. Na+/myo-inositol symporter (periplasm)
   Myo-Inositol [periplasm] + Sodium [periplasm] -> Myo-Inositol [cytosol] + Sodium [cytosol]
   Genes: NP_418135.1

554. Inosine transport via diffusion (extracellular to periplasm)
   Inosine [extracellular space] <-> Inosine [periplasm]
   Genes: NP_414945.1

555. Inosine transport in via proton symport (periplasm)
   H+ [periplasm] + Inosine [periplasm] -> H+ [cytosol] + Inosine [cytosol]
   Genes: NP_416601.1 or NP_416894.1 or NP_416901.1 or NP_417439.4

556. Inosine transport out via proton antiport (perisplasm)
   H+ [periplasm] + Inosine [cytosol] -> H+ [cytosol] + Inosine [periplasm]
   Genes: NP_418118.2

557. Isethionate transport via diffusion (extracellular to periplasm)
   Isethionic acid [extracellular space] <-> Isethionic acid [periplasm]
   Genes: NP_414776.1 or NP_415449.1 or NP_415895.1 or NP_416719.1 or NP_417096.1 or YP_009518782.1 or YP_026228.1

558. Isethionate transport via ABC system (periplasm)
   ATP [cytosol] + H2O [cytosol] + Isethionic acid [periplasm] -> ADP [cytosol] + H+ [cytosol] + Isethionic acid [cytosol] + Phosphate [cytosol]
   Genes: NP_414901.1 or NP_415454.4 or NP_415456.4 or (NP_415453.1 and NP_415456.4) or (NP_415454.4 and NP_415456.4) or (NP_414899.2 and NP_414900.1 and NP_414901.1) or (NP_415453.1 and NP_415454.4 and NP_415456.4)

559. Potassium transport via diffusion (extracellular to periplasm)
   Potassium [extracellular space] <-> Potassium [periplasm]
   Genes: NP_414776.1 or NP_415449.1 or NP_415895.1 or NP_416719.1 or NP_417096.1 or YP_009518782.1 or YP_026228.1

560. Potassium ABC transporter (periplasm), EC 3.6.3.10, 3.6.3.12
   ATP [cytosol] + H2O [cytosol] + Potassium [periplasm] -> ADP [cytosol] + H+ [cytosol] + Potassium [cytosol] + Phosphate [cytosol]
   Genes: NP_415223.1 or NP_415225.1 or (NP_415224.1 and NP_415225.1 and NP_415226.1) or (NP_415224.1 and NP_415225.1 and NP_415226.1 and YP_588443.1)

561. Potassium transport out via proton antiport (periplasm)
   H+ [periplasm] + Potassium [cytosol] -> H+ [cytosol] + Potassium [periplasm]
   Genes: NP_414589.1 or NP_415011.1 or NP_415363.1 or NP_415709.2 or NP_415734.1 or NP_416687.1 or NP_417809.1 or NP_418166.1

562. Potassium transport in via proton symport (periplasm)
   H+ [periplasm] + Potassium [periplasm] -> H+ [cytosol] + Potassium [cytosol]
   Genes: NP_415766.1 or YP_026244.1 or YP_026273.1 or (NP_415807.1 and NP_417748.1) or (NP_415807.1 and NP_415881.1 and NP_417748.1) or (NP_415807.1 and NP_417748.1 and YP_026273.1)

563. L-alanyl-D-glutamate transport via diffusion (extracellular to periplasm)
   L-alanine-D-glutamate [extracellular space] <-> L-alanine-D-glutamate [periplasm]
   Genes: NP_414776.1 or NP_415449.1 or NP_415895.1 or NP_416719.1 or YP_009518782.1

564. L-alanyl-D-glutamate transport in via proton symport (periplasm)
   L-alanine-D-glutamate [periplasm] + H+ [periplasm] -> L-alanine-D-glutamate [cytosol] + H+ [cytosol]
   Genes: NP_415237.1 or NP_416151.1 or NP_417953.1 or NP_418554.1

565. L-alanyl-L-glutamate transport via diffusion (extracellular to periplasm)
   L-alanine-L-glutamate [extracellular space] <-> L-alanine-L-glutamate [periplasm]
   Genes: NP_414776.1 or NP_415449.1 or NP_415895.1 or NP_416719.1 or YP_009518782.1

566. L Alaninylglutamate  LalaLglu  transport via ABC system  periplasm
   L-alanine-L-glutamate [periplasm] + ATP [cytosol] + H2O [cytosol] -> L-alanine-L-glutamate [cytosol] + ADP [cytosol] + H+ [cytosol] + Phosphate [cytosol]
   Genes: (NP_415806.1 and NP_415808.1 and NP_415809.1) or (NP_414979.1 and NP_415806.1 and NP_415808.1 and NP_415809.1)

567. L-alanyl-L-glutamate transport in via proton symport (periplasm)
   L-alanine-L-glutamate [periplasm] + H+ [periplasm] -> L-alanine-L-glutamate [cytosol] + H+ [cytosol]
   Genes: NP_415237.1 or NP_416151.1 or NP_417953.1 or NP_418554.1

568. Lactose transport via ABC system (import)
   ATP [cytosol] + H2O [cytosol] + Lactose [extracellular space] -> ADP [cytosol] + H+ [cytosol] + Lactose [cytosol] + Phosphate [cytosol]
   Genes: NP_415826.1 or NP_415827.1

569. Lactose transport via proton aniport (periplasm)
   H+ [periplasm] + Lactose [cytosol] -> H+ [cytosol] + Lactose [periplasm]
   Genes: NP_416045.1 or NP_416174.1 or NP_416675.1 or NP_418115.1 or YP_025293.1

570. Lactose transport via diffusion (extracellular to periplasm)
   Lactose [extracellular space] <-> Lactose [periplasm]
   Genes: NP_414776.1 or NP_415449.1 or NP_415895.1 or NP_416719.1 or YP_009518782.1

571. Lactose transport via proton symport (periplasm)
   H+ [periplasm] + Lactose [periplasm] -> H+ [cytosol] + Lactose [cytosol]
   Genes: NP_414877.1

572. L-leucine transport via diffusion (extracellular to periplasm)
   L-Leucine [extracellular space] <-> L-Leucine [periplasm]
   Genes: NP_414776.1 or NP_415449.1 or NP_415895.1 or NP_416719.1 or NP_417096.1 or YP_009518782.1 or YP_026228.1

573. L-leucine transport via ABC system (periplasm)
   ATP [cytosol] + H2O [cytosol] + L-Leucine [periplasm] -> ADP [cytosol] + H+ [cytosol] + L-Leucine [cytosol] + Phosphate [cytosol]
   Genes: (NP_417736.2 and NP_417737.1 and YP_026209.1) or (NP_417911.4 and NP_417912.1 and NP_417913.1 and NP_417915.1) or (NP_417911.4 and NP_417912.1 and NP_417913.1 and YP_026223.1) or (NP_417911.4 and NP_417912.1 and NP_417913.1 and NP_417914.1 and NP_417915.1) or (NP_417911.4 and NP_417912.1 and NP_417913.1 and NP_417914.1 and YP_026223.1)

574. L-leucine transport out via proton antiport (periplasm)
   H+ [periplasm] + L-Leucine [cytosol] -> H+ [cytosol] + L-Leucine [periplasm]
   Genes: NP_416312.1 or NP_418565.1

575. L-leucine reversible transport via proton symport (periplasm)
   H+ [periplasm] + L-Leucine [periplasm] -> H+ [cytosol] + L-Leucine [cytosol]
   Genes: NP_414935.1

576. L-leucine transport in via sodium symport
   L-Leucine [periplasm] + Sodium [periplasm] <-> L-Leucine [cytosol] + Sodium [cytosol]
   Genes: NP_414935.1

577. Lipoate transport via diffusion (extracellular to periplasm)
   Lipoate [extracellular space] <-> Lipoate [periplasm]
   Genes: NP_414776.1 or NP_415449.1 or NP_415895.1 or NP_416719.1 or YP_009518782.1

578. Lipoate transport via proton symport (periplasm)
   H+ [periplasm] + Lipoate [periplasm] -> H+ [cytosol] + Lipoate [cytosol]

579. LYStiDF
   L-Lysine [extracellular space] <-> L-Lysine [cytosol]
   Genes: NP_415019.1

580. L-lysine transport out via proton antiport (cytoplasm to periplasm)
   H+ [periplasm] + L-Lysine [cytosol] -> H+ [cytosol] + L-Lysine [periplasm]
   Genes: NP_415395.2 or NP_417398.1

581. Lysine/Cadaverine antiporter (periplasm)
   1,5-Diaminopentane [cytosol] + H+ [periplasm] + L-Lysine [periplasm] -> 1,5-Diaminopentane [periplasm] + H+ [cytosol] + L-Lysine [cytosol]
   Genes: NP_418556.1

582. L-lysine transport via ABC system (periplasm), EC 3.6.3.21
   ATP [cytosol] + H2O [cytosol] + L-Lysine [periplasm] -> ADP [cytosol] + H+ [cytosol] + L-Lysine [cytosol] + Phosphate [cytosol]
   Genes: (NP_416809.1 and NP_416810.1) or (NP_416809.1 and NP_416810.1 and NP_416811.1 and NP_416813.1)

583. L-lysine transport in via proton symport (periplasm)
   H+ [periplasm] + L-Lysine [periplasm] -> H+ [cytosol] + L-Lysine [cytosol]
   Genes: NP_416661.1

584. L-lysine transport via diffusion (extracellular to periplasm)
   L-Lysine [extracellular space] <-> L-Lysine [periplasm]
   Genes: NP_414776.1 or NP_415449.1 or NP_415895.1 or NP_416719.1 or NP_417096.1 or YP_009518782.1 or YP_026228.1

585. L-Lyxose transport via diffusion (extracellular to periplasm)
   L-Lyxose [extracellular space] <-> L-Lyxose [periplasm]
   Genes: NP_414776.1 or NP_415449.1 or NP_415895.1 or NP_416719.1 or YP_009518782.1

586. L-Lyxose transport via proton symport (periplasm)
   H+ [periplasm] + L-Lyxose [periplasm] -> H+ [cytosol] + L-Lyxose [cytosol]
   Genes: NP_418343.1

587. L-lactate transport via diffusion (extracellular to periplasm)
   L-Lactate [extracellular space] <-> L-Lactate [periplasm]
   Genes: NP_414776.1 or NP_415449.1 or NP_415895.1 or NP_416719.1 or YP_009518782.1

588. L-lactate reversible transport via proton symport (periplasm)
   H+ [periplasm] + L-Lactate [periplasm] -> H+ [cytosol] + L-Lactate [cytosol]
   Genes: NP_417449.1 or NP_418060.1

589. D-Malate transport via diffusion (extracellular to periplasm)
   D-Malate [extracellular space] <-> D-Malate [periplasm]
   Genes: NP_414776.1 or NP_415449.1 or NP_415895.1 or NP_416719.1 or YP_009518782.1

590. D-Malate transport via proton symport (2 H) (periplasm)
   2 H+ [periplasm] + D-Malate [periplasm] -> 2 H+ [cytosol] + D-Malate [cytosol]
   Genes: NP_417985.1

591. MALTHPabc
   ATP [cytosol] + H2O [cytosol] + Maltoheptaose [extracellular space] -> ADP [cytosol] + H+ [cytosol] + Maltoheptaose [cytosol] + Phosphate [cytosol]
   Genes: NP_415827.1 and NP_415828.1

592. Maltohexaose transport via ABC system
   ATP [cytosol] + H2O [cytosol] + Maltohexaose [extracellular space] -> ADP [cytosol] + H+ [cytosol] + Maltohexaose [cytosol] + Phosphate [cytosol]
   Genes: NP_415827.1 and NP_415828.1

593. Maltohexaose transport via diffusion (extracellular to periplasm) irreversible
   Maltohexaose [extracellular space] -> Maltohexaose [periplasm]
   Genes: NP_418460.1

594. Maltohexaose transport via ABC system (periplasm)
   ATP [cytosol] + H2O [cytosol] + Maltohexaose [periplasm] -> ADP [cytosol] + H+ [cytosol] + Maltohexaose [cytosol] + Phosphate [cytosol]
   Genes: (NP_416270.1 and NP_418456.1) or (NP_418456.1 and NP_418457.1 and NP_418458.1 and NP_418459.1)

595. MaltopentaoseMaltotriose transport via diffusion (extracellular to periplasm) irreversible
   Maltopentaose [extracellular space] -> Maltopentaose [periplasm]
   Genes: NP_418460.1

596. Maltopentaose transport via ABC system (periplasm)
   ATP [cytosol] + H2O [cytosol] + Maltopentaose [periplasm] -> ADP [cytosol] + H+ [cytosol] + Maltopentaose [cytosol] + Phosphate [cytosol]
   Genes: (NP_416270.1 and NP_418456.1) or (NP_418456.1 and NP_418457.1 and NP_418458.1 and NP_418459.1)

597. Maltotriose transport via ABC system, EC 3.6.3
   ATP [cytosol] + H2O [cytosol] + Maltotriose [extracellular space] -> ADP [cytosol] + H+ [cytosol] + Maltotriose [cytosol] + Phosphate [cytosol]
   Genes: NP_415827.1 and NP_415828.1

598. Maltotriose transport via diffusion (extracellular to periplasm) irreversible
   Maltotriose [extracellular space] -> Maltotriose [periplasm]
   Genes: NP_418460.1

599. Maltotriose transport via ABC system (periplasm), EC 3.6.3
   ATP [cytosol] + H2O [cytosol] + Maltotriose [periplasm] -> ADP [cytosol] + H+ [cytosol] + Maltotriose [cytosol] + Phosphate [cytosol]
   Genes: (NP_416270.1 and NP_418456.1) or (NP_418456.1 and NP_418457.1 and NP_418458.1 and NP_418459.1)

600. MaltotetraoseMaltotriose transport via diffusion (extracellular to periplasm) irreversible
   Maltotetraose [extracellular space] -> Maltotetraose [periplasm]
   Genes: NP_418460.1

601. Maltotetraose transport via ABC system (periplasm), EC 3.6.3
   ATP [cytosol] + H2O [cytosol] + Maltotetraose [periplasm] -> ADP [cytosol] + H+ [cytosol] + Maltotetraose [cytosol] + Phosphate [cytosol]
   Genes: (NP_416270.1 and NP_418456.1) or (NP_418456.1 and NP_418457.1 and NP_418458.1 and NP_418459.1)

602. Maltose transport via ABC system, EC 3.6.3.19
   ATP [cytosol] + H2O [cytosol] + Maltose [extracellular space] -> ADP [cytosol] + H+ [cytosol] + Maltose [cytosol] + Phosphate [cytosol]
   Genes: NP_415827.1 or (NP_415827.1 and NP_415828.1)

603. Maltose transport via PEP:Pyr PTS
   Maltose [extracellular space] + Phosphoenolpyruvate [cytosol] -> Maltose 6'-phosphate [cytosol] + Pyruvate [cytosol]
   Genes: NP_416884.1 or (NP_417673.1 and YP_026278.1)

604. MaltoseMaltotriose transport via diffusion (extracellular to periplasm) irreversible
   Maltose [extracellular space] -> Maltose [periplasm]
   Genes: NP_418460.1

605. Maltose transport via ABC system (periplasm), EC 3.6.3.19
   ATP [cytosol] + H2O [cytosol] + Maltose [periplasm] -> ADP [cytosol] + H+ [cytosol] + Maltose [cytosol] + Phosphate [cytosol]
   Genes: (NP_416270.1 and NP_418456.1) or (NP_418456.1 and NP_418457.1 and NP_418458.1 and NP_418459.1)

606. Maltose transport via PEP:Pyr PTS (periplasm)
   Maltose [periplasm] + Phosphoenolpyruvate [cytosol] -> Maltose 6'-phosphate [cytosol] + Pyruvate [cytosol]
   Genes: (NP_416910.1 and NP_416912.1) or (NP_416910.1 and NP_416911.1 and NP_416912.1) or (NP_416138.1 and NP_416910.1 and NP_416911.1 and NP_416912.1)

607. Na+/malate symporter
   L-Malate [extracellular space] + Sodium [extracellular space] -> L-Malate [periplasm] + Sodium [periplasm]
   Genes: NP_415291.1

608. Malate transport via proton symport (2 H) (periplasm)
   2 H+ [periplasm] + L-Malate [periplasm] -> 2 H+ [cytosol] + L-Malate [cytosol]
   Genes: NP_417985.1

609. Malate transport via proton symport (3 H) (periplasm)
   3 H+ [periplasm] + L-Malate [periplasm] -> 3 H+ [cytosol] + L-Malate [cytosol]
   Genes: NP_418547.1 or NP_418561.1

610. Malate transport via diffusion (extracellular to periplasm)
   L-Malate [extracellular space] <-> L-Malate [periplasm]
   Genes: NP_414776.1 or NP_415449.1 or NP_415895.1 or NP_416719.1 or YP_009518782.1

611. Mannose 6-phosphate transport via diffusion (extracellular to periplasm)
   D-Mannose 6-phosphate [extracellular space] <-> D-Mannose 6-phosphate [periplasm]
   Genes: NP_414776.1 or NP_415449.1 or NP_415895.1 or NP_416719.1 or YP_009518782.1

612. Mannose-6-phosphate transport via phosphate antiport (periplasm)
   D-Mannose 6-phosphate [periplasm] + 2 Phosphate [cytosol] -> D-Mannose 6-phosphate [cytosol] + 2 Phosphate [periplasm]
   Genes: NP_418122.1

613. 2-O-alpha-mannosyl-D-glycerate transport via diffusion (extracellular to periplasm)
   2(alpha-D-Mannosyl)-D-glycerate [extracellular space] <-> 2(alpha-D-Mannosyl)-D-glycerate [periplasm]
   Genes: NP_414776.1 or NP_415449.1 or NP_415895.1 or NP_416719.1 or YP_009518782.1

614. 2-O-alpha-mannosyl-D-glycerate transport via PEP:Pyr PTS (periplasm)
   2(alpha-D-Mannosyl)-D-glycerate [periplasm] + Phosphoenolpyruvate [cytosol] -> 2(alpha-D-Mannosyl-6-phosphate)-D-glycerate [cytosol] + Pyruvate [cytosol]
   Genes: NP_415259.1 and NP_416910.1 and NP_416911.1

615. D-mannose transport via PEP:Pyr PTS
   D-Mannose [extracellular space] + Phosphoenolpyruvate [cytosol] -> D-Mannose 6-phosphate [cytosol] + Pyruvate [cytosol]
   Genes: NP_416884.1 or YP_026278.1 or (NP_416887.1 and NP_416888.1 and NP_418336.1) or (NP_417673.1 and NP_418335.4 and YP_026278.1)

616. D-mannose transport via diffusion (extracellular to periplasm)
   D-Mannose [extracellular space] <-> D-Mannose [periplasm]
   Genes: NP_414776.1 or NP_415449.1 or NP_415895.1 or NP_416719.1 or YP_009518782.1

Subsystem: Transport reactions